Enzyme: neopullulanase
EC 3.2.1.135
Class: Hydrolases > Glycosylases > Glycosidases, i.e. enzymes that hydrolyse O- and S-glycosyl compounds
Systematic name: pullulan 4-D-glucanohydrolase (panose-forming)
Also called: pullulanase II

## Reaction
Hydrolysis of pullulan to panose (6-alpha-D-glucosylmaltose)

## Comment
cf. EC 3.2.1.41 (pullulanase ) and EC 3.2.1.57 (isopullulanase).

## Orthologs
neopullulanase (susA, K21575)
cyclomaltodextrinase / maltogenic alpha-amylase / neopullulanase (cd, ma, K01208)

## History
EC 3.2.1.135 created 1992

## References
Imanaka T and Kuriki T. Pattern of action of Bacillus stearothermophilus neopullulanase on pullulan. J Bacteriol 171:369-74 (1989) PMID:2914851
